Organism: Pseudomonas aeruginosa PAO1
Location: Cytoplasmic Membrane

Gene Ontology:
Component: integral component of membrane

Protein: hypothetical protein (PA0790)